Pathway figure: Exogenous miRNAs modulate tumor immune microenvironment in PC
Paper: MicroRNA-based strategies to overcome the immunotherapy barrier in pancreatic ductal adenocarcinoma. Huiwen Xu, et al. Front Immunol. 2026 Apr 28;17(NA). PMC13161141, F3
Possible Homo sapiens genes, matched automatically to the figure's text: PDCD4, CXCL10, CCL3, PC, BMI1, ZEB1, CD47, TGFBR1, FERMT2

Caption: Exogenous miRNAs modulate tumor immune microenvironment in PC. Based on their mechanisms of action, exogenous miRNAs can modulate the TIME in PC through four primary pathways: (1) T cell-related regulation. MiR-519 suppresses immune escape by downregulating PD-L1 expression. MiR-194-5p inhibits CD8+ T cell efficacy via PD-L1 suppression. In tumor-infiltrating myeloid cells, miR-21-5p inhibits CXCL10 by targeting PDCD4, whereas miR-21-3p directly inhibits CCL3; together, these two pathways impair the migration of activated CTLs within the PC TME. MiR-138-5p inhibits the FERMT2-TGFBR1-TGF-β signaling pathway, thereby suppressing CAF-mediated impairment of CTL function. (2) Macrophage-related regulation. MiR-210 facilitates the polarization of tumor-associated macrophages toward the M2 phenotype by inhibiting EGFRL1 expression. (3) Other mechanisms: MiR-452 impedes PC progression by targeting BMI1. MiR-128 inhibits CD47 by inhibiting ZEB1 in tumor cells. This leads to enhanced macrophage phagocytosis. Besides, miR-128 increases the proportions of DCs, CD8+ T cells, and NKT cells within both the tumor microenvironment and the spleen in PC models. TIME, tumor immune microenvironment; PC, pancreatic cancer; CAFs, cancer-associated fibroblasts; DCs, dendritic cells; NKT cells, natural killer T cells; CTLs, cytotoxic T lymphocytes
